Pyruvate Fermentation to Propanoate

ModelSEED biochemistry holds 13 reactions in this class.

Broader classes: Fermentation to Propanoate; Fermentation of Pyruvate; Fermentation to Short-Chain Fatty Acids; ; Generation of Precursor Metabolite and Energy; Degradation/Utilization/Assimilation

Pathways whose reactions all fall in this class (2):
- pyruvate fermentation to propanoate I (8 reactions)
- pyruvate fermentation to propanoate II (acrylate pathway) (5 reactions)